Transcription factor: THRB (thyroid hormone receptor beta)
Species: Homo sapiens
Database: CollecTRI
Content: signed transcription factor to target gene interactions collected from curated and text-mined resources

Activated targets (8):
- APOC2 (apolipoprotein C2): GEREDB; PMID 9651383
- PTGDS (prostaglandin D2 synthase): GEREDB; PMID 9162076
- HIF1A (hypoxia inducible factor 1 subunit alpha): GEREDB; PMID 16862226, 18239067
- FN1 (fibronectin 1): GEREDB; PMID 15525600
- MLXIPL (MLX interacting protein like): GEREDB, TFactS; PMID 19324998
- TRH (thyrotropin releasing hormone): ExTRI, GEREDB, TFactS; PMID 11306605, 12089358, 1480171, 16930836, 16936638, 8837332, 9312095, 9605924, 9827656
- OPN1MW (opsin 1, medium wave sensitive): GEREDB; PMID 20203194
- E2F1 (E2F transcription factor 1): TFactS; PMID 12511608

Repressed targets (8):
- CTNNB1 (catenin beta 1): ExTRI, NTNU curated; PMID 20844001
- CGA (glycoprotein hormones, alpha polypeptide): DoRothEA-A, ExTRI, HTRI, NTNU curated, TRRUST; PMID 2480596, 9605924, 9709914
- TSHB (thyroid stimulating hormone subunit beta): ExTRI, NTNU curated; PMID 16216492, 22570333, 24055033
- CCND1 (cyclin D1): ExTRI, GEREDB; PMID 12951064, 15601836, 18037966
- CREB1 (cAMP responsive element binding protein 1): GEREDB; PMID 15601836
- OPN1SW (opsin 1, short wave sensitive): ExTRI, GEREDB; PMID 17242361, 17436273
- SREBF1 (sterol regulatory element binding transcription factor 1): TFactS; PMID 16794015
- HCN4 (hyperpolarization activated cyclic nucleotide gated potassium channel 4): ExTRI, GEREDB; PMID 19629520

Targets with no sign in the literature, counted as activated by default (42):
- ACACA (acetyl-CoA carboxylase alpha): NTNU curated; PMID 11907029
- ANGPTL3 (angiopoietin like 3): ExTRI; PMID 16505486
- APOA2 (apolipoprotein A2): ExTRI, NTNU curated; PMID 12959642, 9230055
- APOC3 (apolipoprotein C3): ExTRI; PMID 9893992
- CYP27B1 (cytochrome P450 family 27 subfamily B member 1): NTNU curated; PMID 23307792
- DHCR24 (24-dehydrocholesterol reductase): ExTRI; PMID 23416078
- FGF21 (fibroblast growth factor 21): ExTRI, NTNU curated; PMID 20236931
- GH1 (growth hormone 1): ExTRI, NTNU curated; PMID 17090972, 7588245, 7750503
- GHRHR (growth hormone releasing hormone receptor): ExTRI; PMID 17090972
- GPHA2 (glycoprotein hormone subunit alpha 2): ExTRI; PMID 17363077
- GTF2B (general transcription factor IIB): ExTRI; PMID 8415616
- ITGB3 (integrin subunit beta 3): ExTRI; PMID 23640055
- KCND3 (potassium voltage-gated channel subfamily D member 3): ExTRI; PMID 19171649
- KCNMA1 (potassium calcium-activated channel subfamily M alpha 1): ExTRI; PMID 24012852
- LDLR (low density lipoprotein receptor): GEREDB; PMID 19916081
- MMP12 (matrix metallopeptidase 12): ExTRI; PMID 9174159
- MYH6 (myosin heavy chain 6): ExTRI; PMID 11731612
- MYH7 (myosin heavy chain 7): ExTRI; PMID 11731612, 21149577
- NR1H3 (nuclear receptor subfamily 1 group H member 3): ExTRI; PMID 17628006
- PFKP (phosphofructokinase, platelet): GEREDB; PMID 16862226
- PIAS3 (protein inhibitor of activated STAT 3): GEREDB; PMID 20729845
- PKD1 (polycystin 1, transient receptor potential channel interacting): NTNU curated; PMID 15291740
- PLA2G2A (phospholipase A2 group IIA): ExTRI; PMID 23629656
- POLR2F (RNA polymerase II, I and III subunit F): ExTRI; PMID 16254015
- POR (cytochrome p450 oxidoreductase): DoRothEA-A, ExTRI, HTRI, TRRUST; PMID 21393444, 9224811
- RB1 (RB transcriptional corepressor 1): ExTRI; PMID 22957312
- RGN (regucalcin): ExTRI; PMID 21687737
- RPS14 (ribosomal protein S14): ExTRI; PMID 8663275, 9346922
- SERPINC1 (serpin family C member 1): ExTRI, GEREDB; PMID 8761481
- SGCA (sarcoglycan alpha): ExTRI; PMID 9224811
- SIRT1 (sirtuin 1): ExTRI; PMID 23922917
- SLC25A5 (solute carrier family 25 member 5): ExTRI; PMID 8837332
- SLC26A5 (solute carrier family 26 member 5): ExTRI; PMID 16803873
- SLC2A1 (solute carrier family 2 member 1): GEREDB; PMID 16862226
- SQSTM1 (sequestosome 1): ExTRI; PMID 9254907
- TBXA2R (thromboxane A2 receptor): ExTRI; PMID 9162076
- TH (tyrosine hydroxylase): ExTRI; PMID 16236718, 9254907
- THRB (thyroid hormone receptor beta): ExTRI, NTNU curated; PMID 1339272, 16236718
- THRSP (thyroid hormone responsive): ExTRI; PMID 2082193
- TKT (transketolase): ExTRI; PMID 9230055
- TSHR (thyroid stimulating hormone receptor): ExTRI, GEREDB; PMID 12429043
- UCP1 (uncoupling protein 1): GEREDB; PMID 19906816
